A KEGG ortholog group

## Pathways
  ABC transporters (map02010)

## Functional classification
  KEGG Orthology (KO) > Brite Hierarchies > Protein families: signaling and cellular processes > Transporters
  Transporters > ABC transporters, prokaryotic type > Phosphate and amino acid transporters > Octopine/nopaline transporter

Name of this ortholog: octopine/nopaline transport system permease protein
KEGG ortholog K10020
Symbol: occQ, nocQ

## Cross-references
  COG: COG4215
  TC: 3.A.1.3.5 3.A.1.3.6

## References
  Walshaw DL et al. Distribution of a sub-class of bacterial ABC polar amino acid transporter and identification of an N-terminal region involved in solute specificity. FEBS Lett 414:397-401 (1997) PMID:9315727
  Valdivia RH et al. Characterization of a putative periplasmic transport system for octopine accumulation encoded by Agrobacterium tumefaciens Ti plasmid pTiA6. J Bacteriol 173:6398-405 (1991) PMID:1655707
  Zanker H et al. Opine transport genes in the octopine (occ) and nopaline (noc) catabolic regions in Ti plasmids of Agrobacterium tumefaciens. J Bacteriol 174:841-9 (1992) PMID:1732218
